EC 2.1.1.394: 2-(S-pantetheinyl)-carbapenam-3-carboxylate methyltransferase

Class: Transferases (EC 2.-.-.-) > Transferring one-carbon groups (EC 2.1.-.-) > Methyltransferases (EC 2.1.1.-)
Reaction catalysed:
- (2R,3R,5R)-2-(S-pantetheinyl)-carbapenam-3-carboxylate + AH2 + 2 S-adenosyl-L-methionine = (2R,3R,5S,6R)-6-(methyl)-2-(S-pantetheinyl)-carbapenam-3-carboxylate + 5'-deoxyadenosine + L-methionine + A + S-adenosyl-L-homocysteine + 2 H(+)
- (2R,3R,5S,6R)-6-(methyl)-2-(S-pantetheinyl)-carbapenam-3-carboxylate + AH2 + 2 S-adenosyl-L-methionine = (2R,3R,5S,6R)-6-(ethyl)-2-(S-pantetheinyl)-carbapenam-3-carboxylate + 5'-deoxyadenosine + L-methionine + A + S-adenosyl-L-homocysteine + 2 H(+)
Rhea reactions: (2R,3R,5R)-2-(S-pantetheinyl)-carbapenam-3-carboxylate + AH2 + 2 S-adenosyl-L-methionine = (2R,3R,5S,6R)-6-(methyl)-2-(S-pantetheinyl)-carbapenam-3-carboxylate + 5'-deoxyadenosine + L-methionine + A + S-adenosyl-L-homocysteine + 2 H(+) (RHEA:79659); (2R,3R,5S,6R)-6-(methyl)-2-(S-pantetheinyl)-carbapenam-3-carboxylate + AH2 + 2 S-adenosyl-L-methionine = (2R,3R,5S,6R)-6-(ethyl)-2-(S-pantetheinyl)-carbapenam-3-carboxylate + 5'-deoxyadenosine + L-methionine + A + S-adenosyl-L-homocysteine + 2 H(+) (RHEA:79663)
Comments:
- A radical SAM (AdoMet) enzyme that catalyzes two consecutive methylations during the biosynthesis of complex carbapenem antibiotics.
- The enzyme adds a methyl group at position 6, followed by a second methylation that converts the methyl group to an ethyl group.
- The enzyme binds a [4Fe-4S] cluster and requires a cobalamin cofactor and an electron donor.
- Methyl viologen can be used in vitro.
Cofactors recorded on its proteins: [4Fe-4S] cluster (1), cob(II)alamin (1)
Pathways recorded on its proteins:
- Antibiotic biosynthesis (1)

Swiss-Prot proteins (1 in 1 organisms):
- Streptantibioticus cattleyicolor (strain ATCC 35852 / DSM 46488 / JCM 4925 / NBRC 14057 / NRRL 8057) (Streptomyces cattleya): thnK (Q83XP3)
